Gene set: DELESSERT_35S-ATAF2-1C4NWP_UP
Species: Arabidopsis thaliana
Database: PlantGSEA
Description: Induced representative genes differentially expressed in 35S:atAF2-1C4NWP (Table1 PubmedID:16115070)

atAF2, a member of the plant-specific NAC-domain transcription factor family, is highly induced in leaves at a wound site and is responsive to the wound-related phytohormones methyl jasmonate and salicylic acid, but not to abscisic acid. Overexpression of atAF2 leads to an increased biomass and yellowing of the leaves, but there is no obvious phenotype in two independent atAF2 T-DNA insertion lines. at the transcriptome level, atAF2 overexpression resulted in repression of a number of pathogenesis-related proteins. Conversely, four of these pathogenesis-related transcripts were increased in both atAF2 knock-out lines. atAF2 overexpressing plants showed a higher susceptibility to the soil-borne fungal pathogen Fusarium oxysporum. Our results indicate that atAF2 functions as a repressor of pathogenesis-related proteins in Arabidopsis
Authors: Liming Lai and Xijin Ge
Collection: Literature

Genes (15):
- BT4 (BTB and TAZ domain protein 4)
- AT3G62550 (Adenine nucleotide alpha hydrolases-like superfamily protein)
- NAC047 (NAC domain containing protein 47)
- NIT3 (nitrilase 3)
- AT5G19440 (NAD(P)-binding Rossmann-fold superfamily protein)
- AT1G27030 (uncharacterized protein)
- GBF6 (G-box binding factor 6)
- RCI2A (Low temperature and salt responsive protein family)
- MT2B (metallothionein 2B)
- CER1 (Fatty acid hydroxylase superfamily)
- AT4G22530 (S-adenosyl-L-methionine-dependent methyltransferases superfamily protein)
- AT5G13370 (Auxin-responsive GH3 family protein)
- LCR69 (low-molecular-weight cysteine-rich 69)
- DELTA-TIP (delta tonoplast integral protein)
- AT2G26690 (Major facilitator superfamily protein)
